Reaction: an archeal dolichol phosphate (MNXM1106790) + a [protein]-L-asparagine-[oligosaccharide] (MNXM731913) = an archaeal dolichyl phosphooligosaccharide (MNXM167013) + L-asparagine residue (MNXM7711)
Not balanced or not checked.
Compounds:
- an archeal dolichol phosphate (MNXM1106790; metacycM:Archeal-Dolichol-P), C55H93O4P, charge -2, SMILES C/C(=C/CC/C(C)=C\CC/C(C)=C\CC/C(C)=C\CCC(C)CCOP(=O)([O-])[O-])CC/C=C(/C)CC/C=C(/C)CC/C=C(/C)CC/C=C(\C)CC/C=C(\C)CCCC(C)C
- a [protein]-L-asparagine-[oligosaccharide] (MNXM731913; metacycM:Glycoprotein-Asn-oligosaccharides), C4H5N2O2*3, charge 0, SMILES [*]NC(=O)C[C@H](N[*])C([*])=O
- an archaeal dolichyl phosphooligosaccharide (MNXM167013; metacycM:Archaeal-dolichyl-phosphooligosaccharide), C55H93O4P*, charge -1, SMILES [*]OP(=O)([O-])OCCC(C)CC/C=C(/C)CC/C=C(/C)CC/C=C(/C)CC/C=C(/C)CC/C=C(/C)CC/C=C(/C)CC/C=C(/C)CC/C=C(\C)CC/C=C(\C)CCCC(C)C
- L-asparagine residue (MNXM7711; chebi:50347), C4H6N2O2*2, charge 0, SMILES [*]N[C@@H](CC(N)=O)C([*])=O

The same reaction in each source database:
- MetaCyc: omega-saturated C55 dolichol phosphate oligosaccharide + a [protein]-L-asparagine = omega-saturated C55 dolichol phosphate + a [protein]-L-asparagine-[oligosaccharide] + H+
- MetaCyc: an archaeal dolichyl phosphooligosaccharide + a [protein]-L-asparagine = an archeal dolichol phosphate + a [protein]-L-asparagine-[oligosaccharide] + H+

Names: dolichyl-phosphooligosaccharide-protein glycotransferase
EC numbers: 2.4.99.21 (dolichyl-phosphooligosaccharide-protein glycotransferase)
Source identifiers: MetaCyc RXN-16760, MetaCyc RXN-16904
MetaNetX MNXR120359
